# lipopolysaccharide-responsive and beige-like anchor protein
KEGG ortholog K24181
Symbol: LRBA

## Diseases
  Common variable immunodeficiency (H00088)

## Functional classification
  KEGG Orthology (KO) > Brite Hierarchies > Protein families: genetic information processing > Membrane trafficking
  Membrane trafficking > Endosome - Lysosome transport > Others > Others
  Membrane trafficking > Endosome - Golgi transport > Others > Others
  Membrane trafficking > Autophagy > Autophagosome formation proteins > Atg8 conjugation proteins

## Genes in model organisms
  Homo sapiens (human): LRBA
  Mus musculus (house mouse): Lrba
  Rattus norvegicus (rat): Lrba
  Danio rerio (zebrafish): lrba

## References
  Wang JW et al. Identification of a novel lipopolysaccharide-inducible gene with key features of both A kinase anchor proteins and chs1/beige proteins. J Immunol 166:4586-95 (2001) doi:10.4049/jimmunol.166.7.4586
